Pathway figure: Ezrin, more than a metastatic detERMinant?
Paper: Ezrin, more than a metastatic detERMinant?. Victoria Hoskin, et al. Oncotarget. 2019 Nov 26;10(63):6755-6757. PMC6887573, F1

Caption: Ezrin is known to promote cancer progression through various molecular mechanisms, as highlighted in the signaling insets. Ezrin facilitates cell migration and invasion through its roles in focal adhesion and invadopodia turnover and cytoskeletal remodeling at the primary tumor site to promote metastasis to lymph nodes; where it contributes to cytotoxic T cell suppression and immune evasion through a PKA-CSK-LCK signaling pathway associated with the T cell receptor; and to more distant organ sites such as the lung were it contributes to cell survival and drug resistance through effects on NF-κB and PI3K/AKT signaling pathways. These multifaceted roles for ezrin in cancer makes it an attractive therapeutic target, where its inhibition may suppress metastasis, promote anti-tumor immunity and enhance cytotoxic drug sensitivity. Illustration was created by Designs That Cell.
